Organism: Mus musculus

Ligands in cell-cell communication lists:
1. Cd200 (OX-2 membrane glycoprotein): listed by CellChatDB v2; CD200 signalling; cell-cell contact; PMID 22020332

Receptor: Cd200r1l
Protein name: Cell surface glycoprotein CD200 receptor 2